Relations of Homo sapiens TRIM23 in Comparative Toxicogenomics Database, through Pathway Commons
This database curates links between chemicals and genes. Its gene-to-gene pairs are inferred by rule, often only because both genes are linked to the same chemical, so the cited papers may not show a direct effect.

TRIM23 has its expression controlled by NOG [PMID 27188386].
TRIM23 is affected by 1-nitropyrene [PMID 19041380]; 5-aza-2'-deoxycytidine [PMID 17908484]; Gold [PMID 25523186]; benzo[a]pyrene [PMID 22316170]; cyclosporin A [PMID 27989131]; dicrotophos [PMID 28302478]; dorsomorphin [PMID 27188386]; doxorubicin [PMID 16404146, 29803840]; ketoconazole [PMID 36621641]; lead(0) [PMID 28903495]; leflunomide [PMID 28988120]; methyl methanesulfonate [PMID 23649840]; methylmercury chloride [PMID 28001369]; paracetamol [PMID 26690555]; sodium arsenite [PMID 28589171]; thimerosal [PMID 27188386]; torcetrapib [PMID 23228038]; trichostatin A [PMID 24935251, 26272509, 27188386]; urethane [PMID 28818685]; valproic acid [PMID 23179753, 25979313, 26272509, 27188386, 28001369, 29154799].